NAD
Bos taurus, Comparative Toxicogenomics Database, MeSH D009243

Interactions in context:
- Ethinyl Estradiol promotes the reaction [[LPO protein co-treated with Hydrogen Peroxide] results in increased oxidation of NAD] (PMID 16944280)

Effects on cell and tissue processes:
- NAD results in increased hydrogen peroxide biosynthetic process, in Retina, Rod Cell Outer Segment (PMID 25917043)
- NAD results in increased lipid catabolic process, in Retina, Rod Cell Outer Segment (PMID 25917043)
- 1-Methyl-4-phenylpyridinium promotes the reaction [[NAD co-treated with adenosine diphosphate-ferric chelate] results in increased membrane lipid catabolic process], in Submitochondrial Particles (PMID 7774132)
- [NAD co-treated with adenosine diphosphate-ferric chelate] results in increased membrane lipid catabolic process, in Submitochondrial Particles (PMID 7774132)
